Automatic matches of the figure's words to Homo sapiens gene names (unchecked): EGF, AR, BTC, SHE, GRB2, CBL, BAD, JUN, MYC
Automatic matches of the figure's words to Mus musculus gene names (unchecked): Egf, Ar, Btc, Erbb4, She, Grb2, tp, Cbl, tor, Bad, Jun, Myc

Caption: ERBB signaling pathway. The mechanisms of action of the ERBB signaling pathway that has been identified so far.
Paper: Shared mechanisms and crosstalk of COVID-19 and osteoporosis via vitamin D. Fei Liu, et al. Sci Rep. 2022;12:18147. PMC9614744, F7
Pathway figure: Shared mechanisms and crosstalk of COVID-19 and osteoporosis via vitamin D
